Automatic matches of the figure's words to Homo sapiens gene names (unchecked): PTEN, PDK1, IRS1, PDK2, TSC2, TSC1, MTOR, GSK3A

Caption: Schematic summary of hippocampal formation alterations in the IR→IRS-1→PI3K→Akt→mTOR signaling pathway of AD dementia cases versus age- and gender-matched controls. Total protein levels of the signaling molecules IR, IRS-1, Akt, GSK-3, mTOR, and PKCλ/ζ, as well as the insulin signaling regulators ERK2, IKK, and JNK (see for abbreviations) were normal in AD. In contrast, activated or suppressed forms of these molecules (identified in ) were altered in AD. (A) AD alterations in 1-nmol/L insulin-stimulated responses normally activating or suppressing insulin signaling molecules, including ERK2, which is activated by insulin via Grb2, not IRS-1. Note that insulin responsiveness in AD is reduced at all levels of the signaling pathway studied and is associated with reduced binding of IRS-1 to the IR and to a regulatory subunit of PI3K (p85α). (B) AD alterations in activated or suppressed forms of insulin signaling or regulating molecules without insulin stimulation. All these molecules are activated forms, except for IRS-1 pS and GSK-3 pS, which are suppressed forms. The question mark (?) reflects uncertainty regarding IR pY1150/1151 stemming from data based on an antibody recognizing these phosphorylation sites on both IR and IGF-1R. IRS-1 inhibition by serine (S) phosphorylation 312, 616, and 636/639 results from elevated basal activation of Akt, ERK2, IKK, JNK, mTOR, and PKCλ/ζ. Decreased insulin-induced phosphorylation of molecules below the IR probably reflects their high basal levels of phosphorylation shown in (A), which limits further phosphorylation upon insulin stimulation. (Adapted from Talbot et al. []).
Paper: The nature, significance, and glucagon-like peptide-1 analog treatment of brain insulin resistance in Alzheimer’s disease. Konrad Talbot, et al. Alzheimers Dement. ;10(1 0):S12-S25. PMC4018451, Fig. 2
Pathway figure: Schematic summary of hippocampal formation alterations in the IR→IRS-1→PI3K→Akt→mTOR signaling pathway of AD dementia cases versus age- and gender-matched controls
